Metabolic responses of S
Systems-level Proteomics of Two Ubiquitous Leaf Commensals Reveals Complementary Adaptive Traits for Phyllosphere Colonization. Daniel B. Müller, et al. Mol Cell Proteomics. 2016 Oct;15(10):3256-3269. PMC5054348, F2

Metabolic responses of S. melonis and M. extorquens during growth on plants. Up-regulation of TCA cycle proteins during leaf colonization of S. melonis Fr1 (A). Several pathways feeding into this central metabolic cycle indicate which plant derived substrates might be utilized during phyllosphere growth. Pathway and involved proteins of oxalate metabolism by M. extorquens PA1 (B). Arrows are shown in blue (up-regulated) and yellow (down-regulated) if corresponding proteins are significantly regulated (fold change ≥ 2, p value ≤ 0.05). Fold changes indicated below the figures are logarithmized (log2); a star indicates a p value ≤ 0.05.

Possible Homo sapiens genes, matched automatically to the figure's text: FH
